Glycerophospholipid metabolism in Azotobacter vinelandii (strain DJ / ATCC BAA-1303)

Class: Membrane lipid metabolism

Member: Glycerol-3-phosphate dehydrogenase [NAD(P)+], gene gpsA (Avin_29030), UniProt C1DLY5, EC 1.1.1.94
  dihydroxyacetone phosphate + NADH + H(+) => sn-glycerol 3-phosphate + NAD(+) [RHEA:11092]
  dihydroxyacetone phosphate + NADPH + H(+) => sn-glycerol 3-phosphate + NADP(+) [RHEA:11096]
  Location: Cytoplasm
  Function: Catalyzes the reduction of the glycolytic intermediate dihydroxyacetone phosphate (DHAP) to sn-glycerol 3-phosphate (G3P), the key precursor for phospholipid synthesis.
  Evidence for the pathway: by sequence model
